Caption: The scheme of the degradation pathway was constructed on the basis of the genetic and chromatographic analysis performed in this work. Ask: aspartate kinase; AsdH: b-aspartate-semialdehyde-dehydrogenase; Hdh: homoserine dehydrogenase; EctB: L-2,4-diaminobutyrate transaminase; EctA: L-2,4-diaminobutyrate Nγ-acetyltransferase; EctC: ectoine synthase; EctD: ectoine hydroxylase; DoeA: ectoine hydrolase; DoeB: Nα-acetyl-L-2,4-diaminobutyrate deacetylase; DoeD: L-2,4-diaminobutyrate transaminase; DoeC: aspartate-semialdehyde dehydrogenase.
Paper: Ectoine degradation pathway in halotolerant methylotrophs. Aleksander S. Reshetnikov, et al. PLoS One. 2020;15(4):e0232244. PMC7192451, F4
Pathway figure: Ectoine degradation pathway in halotolerant methylotrophs
